Curated chemical-gene interactions, Comparative Toxicogenomics Database
Organism: Homo sapiens

The compound results in increased expression of mRNA:
- ABCC6, ABHD8, ABI3BP, ACKR2, ACTN2, ADGRA1, ADGRE2, ADGRF1, AKR7A3, ALDH3B2, ALDH8A1, ALDOC, ALPK3, ALPP, AMBN, AMDHD1, AMER2, ANKAR, ANKRD20A3P, ANKRD23, ANKRD24, ANKRD34A, ANKRD37, ANXA1, ANXA10, APOBEC3D, APOD, ARHGAP9, ARHGDIB, ARHGEF10, ARL17B, ARMCX5-GPRASP2, ARMH1, ASIC3, ASPDH, ATF3, ATG9B, BARX2, BATF2, BIVM-ERCC5, BLOC1S5-TXNDC5, BORCS7-ASMT, C16orf86, C8orf44-SGK3, CA14, CABP1, CALB2, CCDC160, CCDC87, CCL4, CCNA1, CD302, CD82, CDH23, CDH3, CDNF, CDRT4, CEL, CGREF1, CHRNA10, CIITA, CLTRN, CMPK2, CNTNAP3C, COL6A6, COLEC11, CPED1, CRB2, CSGALNACT1, CTAGE15, CXCL10, CYSRT1, DACH1, DAND5, DCHS1, DDO, DDR2, DHRS2, DHRS9, DIRAS3, DNAAF8, DNAJC25-GNG10, DOK3, DPYD, DPYSL3, DSG3, EFCAB6, ENPEP, FAM133A, FAM186A, ENTREP1, FBN3, FCMR, FGF20, FIGNL2, FLT3LG, FMC1-LUC7L2, FRMPD2, GALT, GCOM1, GDF15, GDPD3, GET1-SH3BGR, GGN, GGT6, GNRH1, GOLGA6C, GOLGA8R, GP6, GRHL3, GSTA4, GTF2IRD2, H2AC11, H2AC19, HLA-DRB5, HPD, HRH1, IFNE, IGFBP5, IGFL1, IGFL4, IGLON5, IL20RB, IL2RB, INPP4B, ISM1, ITGAX, ITGB8, KBTBD11-OT1, KCNMA1, KCNMB4, KCNV1, KLK1, KLK10, KLK8, L1CAM, LEMD1, LGR6, LHX1, LIX1L, LRATD1, LRG1, LRRC32, LY75-CD302, MAGEA2B, MAGEB2, MAP2, MAPK10, MASP2, MFAP4 (PMID 38825487)
- MISFA, MORN3, MSTN, MTRNR2L12, MYLK4, MYO1A, MYO3B, MYZAP, NAV1, NINJ2, NKAIN3, NOS3, NPIPA3, NPIPA8, NPIPA9, NPIPB9, NPY4R, NRROS, NT5E, NTNG2, NUTM2B, ODAM, OPRL1, P2RX5-TAX1BP3, PARD3B, PCDHGA1, PCDHGA7, PCDHGB2, PCLO, PDCD6-AHRR, PHACTR1, PINX1_1, PLA2G4B, PLGLB1, PLIN4, PLXNB3, POSTN, PRDM12, PRICKLE2, PRICKLE4, PRR4, PSCA, PSG1, PSG11, PSG4, PSG9, PSMB9, PTPN22, PTPRO, PYCARD, RAB38, RAB3A, RAB40AL, RAB4B, RAG1, RASA4B, RASSF6, RASSF9, RBM11, RBPMS2, RDH5, REEP1, RGPD1, RNASE1, RNASE4, RNF144B, RNF207, DDI2, RTL9, RYR3, SECTM1, SEMA3G, SERF1A, SERPINA1, SKOR1, SLC16A6, SLC4A5, SLC7A6OS, SLIT1, SMIM1, SPARC, SPATA1, SPDYE16, SPDYE2B, SPECC1L-ADORA2A, SRPK3, STMND1, SUSD2, SYS1-DBNDD2, TAC1, TAS2R14, TBC1D3I, TCAF2, TLX3, TMC4, TMC8, TMEM191B, TMEM38A, TMOD1, TNC, TNFAIP6, TNNC1, TP53TG3F, TRIM22, TRIM54, TRIM69, TRIM6-TRIM34, TRPA1, TSKS, TSNAX-DISC1, TSPAN2, TUBA8, TUNAR, UBA7, UBE2F-SCLY, USP2, VGF, VIL1, VIPR1, VMAC, VWCE, WNT2, ZCWPW2, ZDHHC11B, ZFP30, ZNF284, ZNF432, ZNF502, ZNF559-ZNF177, ZNF614, ZNF625-ZNF20, ZNF669, ZNF773, ZNF784, ZSCAN18 (PMID 38825487)
- CFTR (PMID 14766015)
- HIF1A (PMID 11514583)
- HMOX1 (PMID 10423162)

The compound results in decreased expression of mRNA:
- A2M, ACAP1, ADAM32, AGBL3, AHSG, AKAP12, AKR7L, ALB, ANTXR2, ARHGAP11B, ARPC4-TTLL3, ATP1A3, ATP6V1C2, ATP8A2, BBOF1, C15orf62, C1orf53, C3, CALCA, CAPN3, CASTOR1, CATSPER2, CATSPERB, CD7, CDON, CDSN, CFAP70, CH25H, CHAC1, CHAD, CHGB, CHRFAM7A, CHURC1-FNTB, CLEC18B, CMYA5, CNBD2, COL23A1, COL6A3, CTSK, CYP4F2, DNM3, DPEP1, DRP2, EEF1E1-BLOC1S5, EGFL8, EGR2, ELMO3, EMILIN1, EVA1B, EXOC3L4, FAM184B, FAM187A, FAM220A, RUMY3, FBXO41, FGF22, FGGY, FLNC, FLRT1, FXYD3, FZD10, GABRR2, GCNT4, GPR68, GPHRB, GPX5, GREB1, H2AC18, H4C14, HAL, HSD11B1L, HTD2, IGDCC4, IL10RA, ITGA4, KANK3, LCA5L, LCN2, LIME1, LMCD1, LRRC26, LRRC39, LRRC7, MAGEA2, MAP1A, MAP6D1, MCF2L2, MDP1, MEIOC, MILR1, MROH7, MTMR8, NACAD, NME1-NME2, NOS1AP, NPFFR1, NPIPA2, NPIPB15, NPIPB6, NR4A3, NRXN2, NT5M, NUTM2A, NXF2B, OTOG, OXTR, P2RY11, PCDHGA5, PHEX, PHGR1, PIERCE2, PIWIL1, PLAC8L1, PMFBP1, PPAN-P2RY11, PPM1E, PRR5-ARHGAP8, PRX, PSD, PTGES3L, RAB43, RASA3, RASA4, RASSF2, RIMBP3B, RNF103-CHMP3, RTEL1-TNFRSF6B, SBK1, SEMA6A, SENP3-EIF4A1, SERHL2, SERPINA1, SETD9, SLC67A1, SLC23A3, SLC37A2, SLCO1B1, SLCO3A1, SMIM2, SNED1, SOX2, SPATA17, SPDYE1, SPINK2, SPTLC3, SRGAP2C, SSTR2, STAC, STARD5, SUSD5 (PMID 38825487)
- SYNJ2BP-COX16, SYT12, SYT15, DYNLT2B, TESK2, TEX22, TF, THSD1, TMEM255B, TMEM61, TPK1, TREX2, TTLL11, TUBA8, TVP23C-CDRT4, TXK, UGT1A10, UGT2B7, UPK3BL1, USP51, ZFP91-CNTF, ZHX1-C8orf76, ZMYND10, ZNF20, ZNF547, ZNF564, ZNF670, ZNF670-ZNF695 (PMID 38825487)
- CFTR (PMID 14766015)

The compound affects the expression of mRNA:
- AMIGO3, APOB, ARL2-SNX15, BORCS8-MEF2B, C1QTNF3-AMACR, C7orf25, CENPS-CORT, CHD5, FAM156B, FAT2, ITGA10, KCNE3, NEDD9, NEURL2, NPIPB7, PARP10, PCDHA2, PEDS1-UBE2V1, POC1B-GALNT4, RASGRP2, RGPD5, SH3BGR, SMIM11, SNX15 (PMID 38825487)

The compound results in increased activity of protein:
- CASP3, CASP8 (PMID 20153346)
- SP1, SP3 (PMID 14766015)

The compound results in decreased secretion of protein:
- CCL5, CXCL10, IL10, IL5 (PMID 13678430)

The compound results in decreased expression of protein:
- CD86, IL12B (PMID 13678430)

The compound results in decreased activity of protein:
- CFTR (PMID 15657297)
- SP3 (PMID 14766015)

The compound results in increased secretion of protein:
- IFNG, TNF (PMID 13678430)

The compound affects the localization of protein:
- HTRA2 (PMID 20153346)

Interactions in context:
- ADH5 protein results in increased reduction of the compound (PMID 19038239, 19428350)
- decanoic acid inhibits the reaction [ADH5 protein results in increased reduction of the compound] (PMID 19428350)
- dodecanedioic acid inhibits the reaction [ADH5 protein results in increased reduction of the compound] (PMID 19428350)
- Glutathione inhibits the reaction [ADH5 protein results in increased reduction of the compound] (PMID 19428350)
- lauric acid inhibits the reaction [ADH5 protein results in increased reduction of the compound] (PMID 19428350)
- octanoic acid inhibits the reaction [ADH5 protein results in increased reduction of the compound] (PMID 19428350)
- pelargonic acid inhibits the reaction [ADH5 protein results in increased reduction of the compound] (PMID 19428350)
- sebacic acid inhibits the reaction [ADH5 protein results in increased reduction of the compound] (PMID 19428350)
- S-methyl glutathione inhibits the reaction [ADH5 protein results in increased reduction of the compound] (PMID 19428350)
- the compound promotes the reaction [ADH5 protein results in increased oxidation of Ethanol] (PMID 19038239)
- the compound promotes the reaction [ADH5 protein results in increased oxidation of Formaldehyde] (PMID 19038239)
- the compound promotes the reaction [ADH5 protein results in increased oxidation of Octanols] (PMID 19038239)
- undecanoic acid inhibits the reaction [ADH5 protein results in increased reduction of the compound] (PMID 19428350)
- ATM results in increased susceptibility to the compound (PMID 8958160)
- [the compound results in increased abundance of Nitric Oxide] which results in increased expression of BAX protein (PMID 10828028)
- [the compound results in increased abundance of Nitric Oxide] which results in decreased expression of BCL2 protein (PMID 10828028)
- [the compound results in increased abundance of Nitric Oxide] which results in decreased activity of CASP3 protein (PMID 10828028)
- [the compound results in increased abundance of Nitric Oxide] which results in increased metabolism of CASP3 protein (PMID 10828028)
- [tempol co-treated with UCF 101 co-treated with acetovanillone] inhibits the reaction [the compound results in increased activity of CASP3 protein] (PMID 20153346)
- CBR1 protein results in increased reduction of the compound (PMID 21256830)
- Dithiothreitol inhibits the reaction [the compound inhibits the reaction [CBR1 protein results in increased reduction of the compound]] (PMID 21256830)
- the compound binds to and results in decreased activity of CBR1 protein (PMID 23295225)
- the compound binds to and results in increased activity of CBR1 protein (PMID 23295225)
- [the compound binds to CBR1 protein] inhibits the reaction [CBR1 protein results in increased metabolism of 1,4-naphthoquinone] (PMID 23295225)
- [the compound binds to CBR1 protein] inhibits the reaction [CBR1 protein results in increased metabolism of 2,3-hexanedione] (PMID 23295225)
- [the compound binds to CBR1 protein] inhibits the reaction [CBR1 protein results in increased metabolism of 4-benzoylpyridine] (PMID 23295225)
- [the compound binds to CBR1 protein] inhibits the reaction [CBR1 protein results in increased metabolism of Daunorubicin] (PMID 23295225)
- [the compound binds to CBR1 protein] inhibits the reaction [CBR1 protein results in increased metabolism of Vitamin K 3] (PMID 23295225)
- [the compound binds to CBR1 protein] promotes the reaction [CBR1 protein results in increased metabolism of 1,2-naphthoquinone] (PMID 23295225)
- [the compound binds to CBR1 protein] promotes the reaction [CBR1 protein results in increased metabolism of 9,10-phenanthrenequinone] (PMID 23295225)
- [the compound binds to CBR1 protein] promotes the reaction [CBR1 protein results in increased metabolism of Isatin] (PMID 23295225)
- the compound inhibits the reaction [CBR1 protein results in increased reduction of the compound] (PMID 21256830)
- CCT7 protein mutant form inhibits the reaction [the compound results in increased abundance of Cyclic GMP] (PMID 24213632)
- acivicin inhibits the reaction [the compound results in increased expression of and results in increased stability of CFTR protein] (PMID 14766015)
- acivicin inhibits the reaction [the compound results in increased expression of CFTR mRNA] (PMID 14766015)
- DDT inhibits the reaction [the compound results in increased expression of and results in increased stability of CFTR protein] (PMID 14766015)
- the compound results in increased expression of and results in increased stability of CFTR protein (PMID 14766015)
- [the compound results in increased abundance of Nitric Oxide] inhibits the reaction [Etoposide results in increased activity of FASLG promoter] (PMID 10811113)
- [the compound results in increased abundance of Nitric Oxide] inhibits the reaction [N-caproylsphingosine results in increased activity of FASLG promoter] (PMID 10811113)
- GUCY1A1 protein mutant form inhibits the reaction [the compound results in increased abundance of Cyclic GMP] (PMID 24213632)
- [linsidomine co-treated with the compound] results in increased expression of HMOX1 mRNA (PMID 10423162)
- Nitroprusside promotes the reaction [the compound results in increased expression of HMOX1 mRNA] (PMID 10423162)
- the compound promotes the reaction [Nitroprusside results in increased expression of HMOX1 mRNA] (PMID 10423162)
- [tempol co-treated with UCF 101 co-treated with acetovanillone] inhibits the reaction [the compound affects the localization of HTRA2 protein] (PMID 20153346)
- [NOS2 protein results in increased chemical synthesis of the compound] which results in decreased susceptibility to Carmustine (PMID 15110396)
- the compound inhibits the reaction [PRKN protein binds to TP53 promoter] (PMID 23985028)
- the compound inhibits the reaction [PRKN protein results in decreased expression of TP53 mRNA] (PMID 23985028)
- the compound inhibits the reaction [PRKN protein results in decreased expression of TP53 protein] (PMID 23985028)
- the compound results in increased nitrosation of and affects the localization of PRKN protein (PMID 23985028)
- [the compound results in increased nitrosation of PRKN protein] inhibits the reaction [PRKN protein binds to TP53 promoter] (PMID 23985028)
- [the compound results in increased nitrosation of PRKN protein] inhibits the reaction [PRKN protein results in decreased expression of TP53 mRNA] (PMID 23985028)
- [the compound results in increased nitrosation of PRKN protein] inhibits the reaction [PRKN protein results in decreased expression of TP53 protein] (PMID 23985028)
- the compound promotes the reaction [Adenosine Triphosphate results in increased metabolism of RELA protein] (PMID 21464294)

Effects on cell and tissue processes:
- [the compound results in increased abundance of Nitric Oxide] which results in increased apoptotic DNA fragmentation, in Megakaryocytes, Cell Line (PMID 10828028)
- [1,2-Dihydroxybenzene-3,5-Disulfonic Acid Disodium Salt results in decreased activity of Superoxides] inhibits the reaction [[the compound results in increased abundance of Nitric Oxide] which results in increased apoptotic process], in Megakaryocytes, Cell Line (PMID 10828028)
- Glucose inhibits the reaction [[the compound results in increased abundance of Nitric Oxide] inhibits the reaction [Camptothecin results in increased apoptotic process]], in Jurkat Cells (PMID 10222263)
- Glucose inhibits the reaction [[the compound results in increased abundance of Nitric Oxide] inhibits the reaction [Cycloheximide results in increased apoptotic process]], in Jurkat Cells (PMID 10222263)
- Glucose inhibits the reaction [[the compound results in increased abundance of Nitric Oxide] inhibits the reaction [Dactinomycin results in increased apoptotic process]], in Jurkat Cells (PMID 10222263)
- Glucose inhibits the reaction [[the compound results in increased abundance of Nitric Oxide] inhibits the reaction [FAS protein results in increased apoptotic process]], in Jurkat Cells (PMID 10222263)
- Glucose inhibits the reaction [[the compound results in increased abundance of Nitric Oxide] inhibits the reaction [Staurosporine results in increased apoptotic process]], in Jurkat Cells (PMID 10222263)
- [the compound co-treated with PRKN protein] results in increased apoptotic process, in Neurons, Cell Line, Tumor (PMID 23985028)
- [the compound results in increased abundance of Nitric Oxide] inhibits the reaction [Camptothecin results in increased apoptotic process], in Jurkat Cells (PMID 10222263)
- [the compound results in increased abundance of Nitric Oxide] inhibits the reaction [Cycloheximide results in increased apoptotic process], in Jurkat Cells (PMID 10222263)
- [the compound results in increased abundance of Nitric Oxide] inhibits the reaction [Dactinomycin results in increased apoptotic process], in Jurkat Cells (PMID 10222263)
- [the compound results in increased abundance of Nitric Oxide] inhibits the reaction [FAS protein results in increased apoptotic process], in Jurkat Cells (PMID 10222263)
- [the compound results in increased abundance of Nitric Oxide] inhibits the reaction [Staurosporine results in increased apoptotic process], in Jurkat Cells (PMID 10222263)
- [the compound results in increased abundance of Nitric Oxide] which results in increased apoptotic process, in Megakaryocytes, Cell Line (PMID 10828028)
- the compound results in increased apoptotic process, in Neurons, Cell Line, Tumor (PMID 23985028)
- TP53 mutant form inhibits the reaction [[the compound co-treated with PRKN protein] results in increased apoptotic process], in Neurons, Cell Line, Tumor (PMID 23985028)
- the compound inhibits the reaction [9,10-phenanthrenequinone results in decreased cellular metabolic process], in Brain, Microvessels, Endothelial Cells (PMID 34391839)

Compound: S-Nitrosoglutathione (MeSH D026422)
